Transcription factor: VAX2 (ventral anterior homeobox 2)
Species: Homo sapiens
Database: CollecTRI
Content: signed transcription factor to target gene interactions collected from curated and text-mined resources

Repressed targets (1):
- PAX6 (paired box 6): GEREDB; PMID 17043310

Targets with no sign in the literature, counted as activated by default (3):
- ALDH1A3 (aldehyde dehydrogenase 1 family member A3): GEREDB; PMID 18406560
- WNT2 (Wnt family member 2): ExTRI; PMID 21856776
- BMP4 (bone morphogenetic protein 4): ExTRI; PMID 17173667
